MNXR185277: 9,9'-di-cis-zeta-carotene desaturase

Reaction: gamma-carotene (MNXM1048) + an electron-transfer quinol (MNXM162252) = an electron-transfer quinone (MNXM2824) + beta-zeacarotene (MNXM734701)
Mass and charge balanced.
Compounds:
- gamma-carotene (MNXM1048; chebi:27740), C40H56, charge 0, SMILES CC(C)=CCC/C(C)=C/C=C/C(C)=C/C=C/C(C)=C/C=C/C=C(C)/C=C/C=C(C)/C=C/C1=C(C)CCCC1(C)C
- an electron-transfer quinol (MNXM162252; metacycM:ETR-Quinols), C6H2O2*4, charge 0, SMILES [*]C1=C([*])C(O)=C([*])C([*])=C1O
- an electron-transfer quinone (MNXM2824; metacycM:ETR-Quinones), C6O2*4, charge 0, SMILES [*]C1=C([*])C(=O)C([*])=C([*])C1=O
- beta-zeacarotene (MNXM734701; chebi:27533), C40H58, charge 0, SMILES CC(C)=CCC/C(C)=C/CC/C(C)=C/C=C/C(C)=C/C=C/C=C(C)/C=C/C=C(C)/C=C/C1=C(C)CCCC1(C)C
EC numbers: 1.3.5.6 (9,9'-di-cis-zeta-carotene desaturase)

The same reaction in each source database:
- MetaCyc RXN-19142: beta-zeacarotene + an electron-transfer quinone => gamma-carotene + an electron-transfer quinol
- ModelSEED rxn43629: beta-Zeacarotene + ETR-Quinones = gamma-Carotene + ETR-Quinols
